Feist2006_methanogenesis_OptiMethanol (BioModels BIOMD0000001098): Transport reactions
Organism: Methanosarcina barkeri
88 reactions.

- Glycerol [cytosol] ⇌ Glycerol [extracellular]. glycerol transport via channel, no gene assigned.
- L-Glutamate [extracellular] + H+ [extracellular] ⇌ L-Glutamate [cytosol] + H+ [cytosol]. L-glutamate transport via proton symport reversible, no gene assigned.
- ATP [cytosol] + H2O [cytosol] + Phosphate [extracellular] → ADP [cytosol] + H+ [cytosol] + 2 Phosphate [cytosol]. phosphate transport via ABC system (EC 3.6.3.27), no gene assigned.
- ATP [cytosol] + H2O [cytosol] + Mn2+ [extracellular] → ADP [cytosol] + H+ [cytosol] + Mn2+ [cytosol] + Phosphate [cytosol]. manganese transport via ABC system (EC 3.6.3.35), no gene assigned.
- H+ [extracellular] + Riboflavin [extracellular] → H+ [cytosol] + Riboflavin [cytosol]. riboflavin transport in via proton symport, no gene assigned.
- ATP [cytosol] + H2O [cytosol] + Cob I alamin-HBI [extracellular] → ADP [cytosol] + Cob I alamin-HBI [cytosol] + H+ [cytosol] + Phosphate [cytosol]. Cob 1 alamin-HBI transport via ABC system, no gene assigned.
- Glycolaldehyde [extracellular] ⇌ Glycolaldehyde [cytosol]. Glycoaldehydye reversible transport, no gene assigned.
- H+ [extracellular] + potassium [extracellular] → H+ [cytosol] + potassium [cytosol]. potassium transport in via proton symport, no gene assigned.
- H+ [extracellular] + potassium [extracellular] ⇌ H+ [cytosol] + potassium [cytosol]. potassium reversible transport via proton symport, no gene assigned.
- 4-Hydroxyphenylacetate [extracellular] + H+ [extracellular] ⇌ 4-Hydroxyphenylacetate [cytosol] + H+ [cytosol]. ydroxyphenylacetate transport in via proton symporter, no gene assigned.
- Chloride [extracellular] ⇌ Chloride [cytosol]. chlorideion transport out via diffusion, no gene assigned.
- H2O [cytosol] + Diphosphate [cytosol] → 2 Phosphate [cytosol] + H+ [extracellular]. inorganic diphosphatase one proton translocation (EC 3.6.1.1), no gene assigned.
- ATP [cytosol] + H2O [cytosol] + Thiamin [extracellular] → ADP [cytosol] + H+ [cytosol] + Phosphate [cytosol] + Thiamin [cytosol]. thiamine transport via ABC system, no gene assigned.
- Carbon monoxide [cytosol] ⇌ Carbon monoxide [extracellular]. CO transporter via diffusion, no gene assigned.
- ATP [cytosol] + H2O [cytosol] + Zinc [extracellular] → ADP [cytosol] + H+ [cytosol] + Phosphate [cytosol] + Zinc [cytosol]. zinc transport via ABC system (EC 3.6.3.5), no gene assigned.
- L-Lysine [cytosol] + H+ [extracellular] ⇌ H+ [cytosol] + L-Lysine [extracellular]. L-lysine transport out via proton antiport reversible, no gene assigned.
- H+ [extracellular] + L-Leucine [extracellular] ⇌ H+ [cytosol] + L-Leucine [cytosol]. L-leucine reversible transport via proton symport, no gene assigned.
- CO2 [extracellular] ⇌ CO2 [cytosol]. CO2 transporter via diffusion, no gene assigned.
- ATP [cytosol] + H+ [cytosol] + H2O [cytosol] → ADP [cytosol] + Phosphate [cytosol] + 2 H+ [extracellular]. H+-exporting ATPase (EC 3.6.3.6), no gene assigned.
- ATP [cytosol] + H2O [cytosol] + Molybdate [extracellular] → ADP [cytosol] + H+ [cytosol] + Molybdate [cytosol] + Phosphate [cytosol]. molybdate transport via ABC system (EC 3.6.3.29), no gene assigned.
- H+ [extracellular] + Pyruvate [extracellular] → H+ [cytosol] + Pyruvate [cytosol]. pyruvate transport in via proton symport, no gene assigned.
- ATP [cytosol] + H2O [cytosol] + 2 Citrate [extracellular] + Fe3+ [extracellular] → ADP [cytosol] + 2 Citrate [cytosol] + Fe3+ [cytosol] + H+ [cytosol] + Phosphate [cytosol]. iron III dicitrate transport via ABC system, no gene assigned.
- Dimethyl sulfide [extracellular] ⇌ Dimethyl sulfide [cytosol]. Dimethyl sulfide Transport, no gene assigned.
- H+ [extracellular] + Sulfite [extracellular] ⇌ H+ [cytosol] + Sulfite [cytosol]. sulfate transport exchange via proton symport, no gene assigned.
- D-Gluconate [extracellular] + H+ [extracellular] ⇌ D-Gluconate [cytosol] + H+ [cytosol]. D-gluconate transport via proton symport reversible, no gene assigned.
- H+ [extracellular] + R -Pantothenate [extracellular] ⇌ H+ [cytosol] + R -Pantothenate [cytosol]. Pantothenate reversible transport via proton symport, no gene assigned.
- H2O [extracellular] ⇌ H2O [cytosol]. H2O transport via diffusion, no gene assigned.
- ATP [cytosol] + H2O [cytosol] + Thiosulfate [extracellular] → ADP [cytosol] + H+ [cytosol] + Phosphate [cytosol] + Thiosulfate [cytosol]. thiosulfate transport via ABC system (EC 3.6.3.25), no gene assigned.
- H+ [cytosol] + Indole-3-acetate [cytosol] ⇌ H+ [extracellular] + Indole-3-acetate [extracellular]. indole-3-acetate transport via proton symport, no gene assigned.
- Ethanolamine [extracellular] + H+ [extracellular] ⇌ Ethanolamine [cytosol] + H+ [cytosol]. ethanolamine transport in/out via proton symport, no gene assigned.
- H+ [extracellular] + Sulfate [extracellular] → H+ [cytosol] + Sulfate [cytosol]. sulfate transport in via proton symport, no gene assigned.
- H+ [extracellular] + Phenylacetic acid [extracellular] ⇌ H+ [cytosol] + Phenylacetic acid [cytosol]. phenylacetate transport in via proton symporter, no gene assigned.
- ATP [cytosol] + H2O [cytosol] + Fe2+ [extracellular] → ADP [cytosol] + Fe2+ [cytosol] + H+ [cytosol] + Phosphate [cytosol]. iron II transport via ABC system, no gene assigned.
- Methanol [extracellular] ⇌ Methanol [cytosol]. Methanol diffusion, no gene assigned.
- Acetate [extracellular] + H+ [extracellular] ⇌ Acetate [cytosol] + H+ [cytosol]. acetate reversible transport via proton symport, no gene assigned.
- unknown riboflavin degradation product [extracellular] ⇌ unknown riboflavin degradation product [cytosol]. unknown riboflavin degradation product diffusion, no gene assigned.
- ATP [cytosol] + H2O [cytosol] + Cobinamide [extracellular] → ADP [cytosol] + Cobinamide [cytosol] + H+ [cytosol] + Phosphate [cytosol]. Cobinamide transport via ABC system (EC 3.6.3.33), no gene assigned.
- H+ [extracellular] + monomethylamine [extracellular] ⇌ H+ [cytosol] + monomethylamine [cytosol]. Monomethylamine symport, no gene assigned.
- L-Alanine [extracellular] + Sodium [extracellular] ⇌ L-Alanine [cytosol] + Sodium [cytosol]. Alanine-Sodium symporter, no gene assigned.
- R -Acetoin [extracellular] + H+ [extracellular] ⇌ R -Acetoin [cytosol] + H+ [cytosol]. R -acetoin transport via proton symport, no gene assigned.
- Hydrogen sulfide [extracellular] ⇌ Hydrogen sulfide [cytosol]. h2s transport diffusion, no gene assigned.
- 4-Aminobenzoate [extracellular] + H+ [extracellular] ⇌ 4-Aminobenzoate [cytosol] + H+ [cytosol]. 4-Aminobenzoate mitochondrial transport via symport, no gene assigned.
- ATP [cytosol] + H2O [cytosol] + potassium [extracellular] → ADP [cytosol] + potassium [cytosol] + Phosphate [cytosol] + H+ [extracellular]. H+/K+ gastric/non-gastric P-ATPase and ABC ATPase (EC 3.6.3.10, 3.6.3.12), no gene assigned.
- D-Glyceraldehyde [extracellular] ⇌ D-Glyceraldehyde [cytosol]. Glyceraldehyde facilitated diffusion, no gene assigned.
- Nicotinate [extracellular] → Nicotinate [cytosol]. Nicotinic acid uptake, no gene assigned.
- ATP [cytosol] + H2O [cytosol] + Sodium [cytosol] + potassium [extracellular] → ADP [cytosol] + H+ [cytosol] + potassium [cytosol] + Phosphate [cytosol] + Sodium [extracellular]. Na+/K+ exchanging ATPase 1 (EC 3.6.3.9), no gene assigned.
- H+ [extracellular] + trimethylamine [extracellular] ⇌ H+ [cytosol] + trimethylamine [cytosol]. Trimethylamine symport, no gene assigned.
- ATP [cytosol] + H2O [cytosol] + Fe3+ [extracellular] → ADP [cytosol] + Fe3+ [cytosol] + H+ [cytosol] + Phosphate [cytosol]. iron III transport via ABC system (EC 3.6.3.30), no gene assigned.
- Urea [extracellular] ⇌ Urea [cytosol]. Urea transport via facilitate diffusion, no gene assigned.
- S -2-Acetolactate [extracellular] + H+ [extracellular] ⇌ S -2-Acetolactate [cytosol] + H+ [cytosol]. acetolactate reversible transport via proton symport, no gene assigned.
- methane [extracellular] ⇌ methane [cytosol]. Methane Transport, no gene assigned.
- H+ [extracellular] + L-Proline [extracellular] → H+ [cytosol] + L-Proline [cytosol]. L-proline transport in via proton symport, no gene assigned.
- ATP [cytosol] + H2O [cytosol] + Sulfate [extracellular] → ADP [cytosol] + H+ [cytosol] + Phosphate [cytosol] + Sulfate [cytosol]. sulfate transport via ABC system (EC 3.6.3.25), no gene assigned.
- Folate [extracellular] + H+ [extracellular] ⇌ Folate [cytosol] + H+ [cytosol]. folate transport via proton simport, no gene assigned.
- ADP [cytosol] + Phosphate [cytosol] + 4 H+ [extracellular] ⇌ ATP [cytosol] + 3 H+ [cytosol] + H2O [cytosol]. ATP synthase four protons for one ATP (EC 3.6.3.14), no gene assigned.
- nitrogen [extracellular] ⇌ nitrogen [cytosol]. Nitrogen exchange diffusion, no gene assigned.
- Ammonium [extracellular] ⇌ Ammonium [cytosol]. ammonia reversible transport, no gene assigned.
- dimethylamine [extracellular] + H+ [extracellular] ⇌ dimethylamine [cytosol] + H+ [cytosol]. Dimethylamine symport, no gene assigned.
- ATP [cytosol] + H2O [cytosol] + Glycine betaine [extracellular] → ADP [cytosol] + Glycine betaine [cytosol] + H+ [cytosol] + Phosphate [cytosol]. Glycine betaine transport via ABC system, no gene assigned.
- unknown degradation product of cbl1 for adocbl-HBI synthesis [extracellular] ⇌ unknown degradation product of cbl1 for adocbl-HBI synthesis [cytosol]. unknown cobalamin degradation product diffusion, no gene assigned.
- ATP [cytosol] + H2O [cytosol] + L-Proline [extracellular] → ADP [cytosol] + H+ [cytosol] + Phosphate [cytosol] + L-Proline [cytosol]. L-proline transport via ABC system, no gene assigned.
- Sulfur [extracellular] ⇌ Sulfur [cytosol]. sulfur diffusion, no gene assigned.
- 2 ferredoxin reduced 2 4Fe-4S [cytosol] + 3 H+ [cytosol] ⇌ 2 ferredoxin oxidized 2 4Fe-4S [cytosol] + H2 [cytosol] + H+ [extracellular]. Ech Hydrogenase, no gene assigned.
- H2 [cytosol] ⇌ H2 [extracellular]. hydrogen transport, no gene assigned.
- 1.8 H+ [cytosol] + methanophenazine oxidized [cytosol] + H2 [extracellular] → methanophenazine reduced [cytosol] + 1.8 H+ [extracellular]. F420-noneducing Hydrogenase, no gene assigned.
- 1.8 H+ [cytosol] + heterodisulfide [cytosol] + methanophenazine reduced [cytosol] → coenzyme b [cytosol] + coenzyme m [cytosol] + methanophenazine oxidized [cytosol] + 1.8 H+ [extracellular]. Heterodisulphide reductase, no gene assigned.
- coenzyme m [cytosol] + N5-methyl-tetrahydrosarcinapterin [cytosol] + 1.7 Sodium [cytosol] ⇌ tetrahydrosarcinapterin [cytosol] + methylcoenzyme m [cytosol] + 1.7 Sodium [extracellular]. Methyl-H4SPT: coenzyme M methyltransferase, no gene assigned.
- coenzyme ferredoxin 420-2 reduced [cytosol] + 1.8 H+ [cytosol] + methanophenazine oxidized [cytosol] → coenzyme ferredoxin 420-2 oxidized [cytosol] + methanophenazine reduced [cytosol] + 1.8 H+ [extracellular]. F420 Deydrogenase, no gene assigned.
- Biotin [extracellular] + H+ [extracellular] → Biotin [cytosol] + H+ [cytosol]. Biotin uptake, no gene assigned.
- Glycine [extracellular] + Sodium [extracellular] ⇌ Glycine [cytosol] + Sodium [cytosol]. glycine reversible transport via sodium symport, no gene assigned.
- L-Cysteine [extracellular] + H+ [extracellular] ⇌ L-Cysteine [cytosol] + H+ [cytosol]. L-cysteine reversible transport via proton symport, no gene assigned.
- Methanethiol [extracellular] ⇌ Methanethiol [cytosol]. Methanethiol Transport, no gene assigned.
- H+ [extracellular] + L-Isoleucine [extracellular] ⇌ H+ [cytosol] + L-Isoleucine [cytosol]. L-isoleucine reversible transport via proton symport, no gene assigned.
- H+ [extracellular] + L-Valine [extracellular] ⇌ H+ [cytosol] + L-Valine [cytosol]. L-valine reversible transport via proton symport, no gene assigned.
- ATP [cytosol] + H2O [cytosol] + Cob I alamin [extracellular] → ADP [cytosol] + Cob I alamin [cytosol] + H+ [cytosol] + Phosphate [cytosol]. Cob 1 alamin transport via ABC system (EC 3.6.3.33), no gene assigned.
- Sodium [cytosol] + H+ [extracellular] ⇌ H+ [cytosol] + Sodium [extracellular]. sodium proton antiporter H:NA is 1:1, no gene assigned.
- Calcium [cytosol] + Sodium [extracellular] ⇌ Sodium [cytosol] + Calcium [extracellular]. calcium / sodium antiporter, no gene assigned.
- ATP [cytosol] + H2O [cytosol] + Calcium [extracellular] → ADP [cytosol] + Calcium [cytosol] + H+ [cytosol] + Phosphate [cytosol]. calcium transport via ABC system (EC 3.6.3, 3.6.3.8), no gene assigned.
- ATP [cytosol] + Cu2+ [cytosol] + H2O [cytosol] → ADP [cytosol] + H+ [cytosol] + Phosphate [cytosol] + Cu2+ [extracellular]. Copper export via ATPase (EC 3.6.3, 3.6.3.4), no gene assigned.
- ATP [cytosol] + H2O [cytosol] + Cu2+ [extracellular] → ADP [cytosol] + Cu2+ [cytosol] + H+ [cytosol] + Phosphate [cytosol]. Copper transport via ABC system (EC 3.6.3.4), no gene assigned.
- Co2+ [cytosol] ⇌ Co2+ [extracellular]. cobalt transport in/out via permease no H+, no gene assigned.
- ATP [cytosol] + H2O [cytosol] + Co2+ [extracellular] → ADP [cytosol] + Co2+ [cytosol] + H+ [cytosol] + Phosphate [cytosol]. Cobalt transport via ABC system, no gene assigned.
- ATP [cytosol] + H2O [cytosol] + magnesium [extracellular] → ADP [cytosol] + H+ [cytosol] + magnesium [cytosol] + Phosphate [cytosol]. magnesium transport via ABC system (EC 3.6.3.2), no gene assigned.
- magnesium [cytosol] ⇌ magnesium [extracellular]. magnesium transport in/out via permease no H+, no gene assigned.
- ATP [cytosol] + H2O [cytosol] + nickel [extracellular] → ADP [cytosol] + H+ [cytosol] + nickel [cytosol] + Phosphate [cytosol]. nickel transport via ABC system (EC 3.6.3.24), no gene assigned.
- nickel [cytosol] ⇌ nickel [extracellular]. nickel transport in/out via permease no H+, no gene assigned.
- ATP [cytosol] + Cadmium [cytosol] + H2O [cytosol] → ADP [cytosol] + H+ [cytosol] + Phosphate [cytosol] + Cadmium [extracellular]. cadmium transport out via ABC system (EC 3.6.3.3, 3.6.3.46), no gene assigned.
- ATP [cytosol] + H2O [cytosol] + Cadmium [extracellular] → ADP [cytosol] + Cadmium [cytosol] + H+ [cytosol] + Phosphate [cytosol]. cadmium transport in via ABC system (EC 3.6.3.46), no gene assigned.